Reaction: 3-oxoacyl-[acyl-carrier protein]:glycerone phosphate 3-oxoacyltransferase
KEGG reaction R13418

## Equation
3-Oxoacyl-[acyl-carrier protein] + Glycerone phosphate <=> (4-Alkanoyl-5-oxo-2,5-dihydrofuran-3-yl)methyl phosphate + H2O + Acyl-carrier protein

## Compounds
* H2O (C00001, H2O)
* Glycerone phosphate (C00111, C3H7O6P)
* Acyl-carrier protein (C00229, HSR)
* 3-Oxoacyl-[acyl-carrier protein] (C00685, C3H2O2SR2)
* (4-Alkanoyl-5-oxo-2,5-dihydrofuran-3-yl)methyl phosphate (C21774, C6H6O7PR)

## Enzymes
* phosphorylated butenolide synthase (EC 2.3.1.277)

## Orthologs
* 2-oxo-3-(phosphooxy)propyl 3-oxoalkanoate synthase (afsA, K22463)

## Comment
* two-step reaction (see R12289+R13419)

## References
* Zhou S et al. MmfL catalyses formation of a phosphorylated butenolide intermediate in methylenomycin furan biosynthesis. Chem Commun (Camb) 56:14443-14446 (2020) PMID:33146163
